A drug group

## Class
  Cardiovascular agent

This drug group is Antihypertensive.
KEGG drug group DG03231

## Members
  Angiotensin-converting enzyme inhibitor
  D00251  Captopril (JP19/USP/INN)  <JP/US>
  DG00335  Enalapril
  D07892  Enalapril (INN)
  D00621  Enalapril maleate (JP19/USP)  <JP/US>
  DG00336  Lisinopril
  D08131  Lisinopril (INN)
  D00362  Lisinopril (USP); Lisinopril hydrate (JP19)  <JP/US>
  DG00337  Perindopril
  D03753  Perindopril (USAN/INN)
  D00624  Perindopril erbumine (JAN/USP)  <JP/US>
  D11580  Perindopril arginine
  D00421  Ramipril (USP/INN)  <US>
  DG00338  Quinapril
  D03752  Quinapril (INN)
  D00459  Quinapril hydrochloride (JP19/USP)  <US>
  DG00339  Benazepril
  D07499  Benazepril (INN)
  D00620  Benazepril hydrochloride (JAN/USP)  <US>
  DG00340  Cilazapril
  D07699  Cilazapril (INN)
  D01069  Cilazapril (USAN); Cilazapril hydrate (JP19)
  DG00341  Fosinopril
  D07992  Fosinopril (INN)
  D00622  Fosinopril sodium (USP)  <US>
  D00383  Trandolapril (JAN/USP/INN)  <JP/US>
  DG00342  Spirapril
  D08529  Spirapril (INN)
  D03765  Spirapril hydrochloride (USAN)
  DG00343  Delapril
  D07781  Delapril (INN)
  D01667  Delapril hydrochloride (JAN/USAN)  <JP>
  DG00344  Moexipril
  D08225  Moexipril (INN)
  D00623  Moexipril hydrochloride (USP)  <US>
  DG00345  Temocapril
  D08566  Temocapril (INN)
  D01119  Temocapril hydrochloride (JP19/USAN)  <JP>
  DG00346  Zofenopril
  D08688  Zofenopril (INN)
  D03767  Zofenopril calcium (USAN)
  DG00347  Imidapril
  D08068  Imidapril (INN)
  D01549  Imidapril hydrochloride (JP19)  <JP>
  D01900  Alacepril (JP19/INN)  <JP>
  D03769  Enalaprilat (USP)  <US>
  D03077  Benazeprilat (USAN/INN)
  D03440  Ceronapril (USAN/INN)
  D03756  Indolapril hydrochloride (USAN)
  D03758  Libenzapril (USAN/INN)
  D03760  Pentopril (USAN/INN)
  D03763  Pivopril (USAN/INN)
  D03772  Fosinoprilat (USAN/INN)
  D03773  Quinaprilat (USAN/INN)
  D03775  Spiraprilat (USAN/INN)
  D03776  Zofenoprilat arginine (USAN)
  D06076  Teprotide (USAN/INN)
  Angiotensin II receptor antagonist
  DG00348  Losartan
  D08146  Losartan (INN)
  D00357  Losartan potassium (JP19/USP)  <JP/US>
  DG00349  Eprosartan
  D04040  Eprosartan (USAN/INN)
  D02082  Eprosartan mesylate (USAN)
  D00400  Valsartan (JP19/USP/INN)  <JP/US>
  D00523  Irbesartan (JP19/USP/INN)  <JP/US>
  D06010  Tasosartan (USAN/INN)
  DG00350  Candesartan
  D00522  Candesartan (USAN/INN)
  D00626  Candesartan cilexetil (JP19/USP)  <JP/US>
  D00627  Telmisartan (JP19/USP/INN)  <JP/US>
  DG01544  Olmesartan
  D05246  Olmesartan (USAN/INN)
  D01204  Olmesartan medoxomil (JP19/USP)  <JP/US>
  DG00351  Azilsartan
  D08864  Azilsartan (JAN/USAN/INN)  <JP>
  D08067  Azilsartan medoxomil (USAN)
  D08865  Azilsartan kamedoxomil (USAN)  <US>
  D10556  Fimasartan (INN)
  D01922  Pratosartan (JAN/INN)
  D04126  Saralasin acetate (USAN)
  D04243  Forasartan (USAN/INN)
  D05801  Saprisartan potassium (USAN)
  Renin inhibitor
  D09038  Remikiren (INN)
  DG00352  Aliskiren
  D03208  Aliskiren (USAN/INN)
  D06412  Aliskiren fumarate (JAN/USAN)  <JP/US>
  D03738  Enalkiren (USAN/INN)
  D03741  Ditekiren (USAN)
  D03743  Terlakiren (USAN/INN)
  D03745  Zankiren hydrochloride (USAN)
  Thiazide diuretic
  D00650  Bendroflumethiazide (JAN/USP/INN)
  D00654  Hydroflumethiazide (JAN/USP/INN)
  D00340  Hydrochlorothiazide (JP19/USP/INN)  <JP/US>
  DG00268  Chlorothiazide
  D00519  Chlorothiazide (JAN/USP/INN)  <US>
  D03471  Chlorothiazide sodium (USP)  <US>
  D00657  Polythiazide (JAN/USAN/INN)
  D00658  Trichlormethiazide (JP19/USP/INN)  <JP>
  D02061  Cyclopenthiazide (JAN/USAN/INN)
  D00656  Methyclothiazide (JAN/USP/INN)
  D01256  Cyclothiazide (JAN/USAN/INN)
  D07172  Mebutizide (INN)
  D01246  Benzylhydrochlorothiazide (JAN)
  D00651  Benzthiazide (JAN/INN)
  D01241  Penflutizide (JAN/INN)
  D01247  Ethiazide (JAN/INN)
  D02453  Flumethiazide (INN)
  D02838  Althiazide (USAN); Altizide (INN)
  D03189  Buthiazide (USAN); Butizide (INN)
  D04033  Epithiazide (USAN); Epitizide (INN)
  D04976  Methalthiazide (USAN)
  Thiazide related diuretic
  D00461  Quinethazone (JAN/INN)
  D02460  Clopamide (USAN/INN)
  D00272  Chlorthalidone (USP); Chlortalidone (JAN/INN)  <US>
  D01877  Mefruside (JP19/USAN/INN)  <JP>
  D01822  Clofenamide (JAN/INN)
  D00431  Metolazone (JAN/USP/INN)  <US>
  D01605  Meticrane (JP19/INN)
  D06341  Xipamide (USAN)
  DG00269  Indapamide
  D00345  Indapamide (JP19/USP)  <JP/US>
  D06401  Indapamide hydrate
  D01436  Clorexolone (JAN/USAN/INN)
  DG00270  Fenquizone
  D04161  Fenquizone (USAN/INN)
  D07955  Fenquizone potassium salt
  D01895  Tripamide (JAN/USAN/INN)
  Aldosterone antagonist
  D00443  Spironolactone (JP19/USP/INN)  <JP/US>
  D01943  Canrenoate potassium (USAN); Potassium canrenoate (JP19)  <JP>
  D03363  Canrenone (USAN)
  D01115  Eplerenone (JP19/USAN/INN)  <JP/US>
  D10633  Finerenone (JAN/USAN/INN)  <JP/US>
  D03917  Drospirenone (JAN/USP/INN)  <JP/US>
  D10892  Esaxerenone (JAN/INN)  <JP>
  D03792  Dicirenone (USAN)
  D05020  Mexrenoate potassium (USAN)
  D05640  Prorenoate potassium (USAN/INN)
  D05912  Spiroxasone (USAN/INN)
  D00386  Triamterene (JP19/USP/INN)  <US>
  Dihydropyridine calcium channel blocker
  DG00322  Amlodipine
  D07450  Amlodipine (USP/INN)
  D00615  Amlodipine besylate (USP); Amlodipine besilate (JP19)  <JP/US>
  D02914  Amlodipine maleate (USAN)
  D11881  Amlodipine benzoate  <US>
  D00319  Felodipine (JP19/USP/INN)  <JP/US>
  D00349  Isradipine (USP/INN)  <US>
  DG00323  Nicardipine
  D08270  Nicardipine (INN)
  D00617  Nicardipine hydrochloride (JP19/USAN)  <JP/US>
  D00437  Nifedipine (JP19/USP/INN)  <JP/US>
  D00438  Nimodipine (USP/INN)  <US>
  D00618  Nisoldipine (JAN/USAN/INN)  <US>
  D00629  Nitrendipine (JP19/USAN/INN)  <JP>
  D04657  Lacidipine (USAN/INN)
  D01908  Nilvadipine (JP19/USAN/INN)  <JP>
  DG00324  Manidipine
  D08155  Manidipine (INN)
  D01553  Manidipine hydrochloride (JP19)  <JP>
  DG00325  Barnidipine
  D07494  Barnidipine (INN)
  D01104  Barnidipine hydrochloride (JAN)  <JP>
  DG00326  Lercanidipine
  D08111  Lercanidipine (INN)
  D01849  Lercanidipine hydrochloride (JAN/USAN)
  D01173  Cilnidipine (JP19/INN)  <JP>
  DG00327  Benidipine
  D07509  Benidipine (INN)
  D02045  Benidipine hydrochloride (JP19)  <JP>
  D08892  Clevidipine (USAN/INN)  <US>
  D08941  Levamlodipine malate (USAN)
  DG01382  Efonidipine
  D07886  Efonidipine (INN)
  D01604  Efonidipine hydrochloride ethanolate (JAN)  <JP>
  D01145  Azelnidipine (JP19/INN)  <JP>
  D01151  Lemildipine (JAN/INN)
  D01562  Aranidipine (JAN/INN)
  D01933  Vatanidipine hydrochloride (JAN)
  D03655  Darodipine (USAN/INN)
  D04193  Flordipine (USAN/INN)
  D06060  Teludipine hydrochloride (USAN)
  D09789  Kirenidipine hydrochloride (JAN)
  Diltiazem
  D07845  Diltiazem (INN)
  D00616  Diltiazem hydrochloride (JP19/USP)  <JP/US>
  D03830  Diltiazem malate (USAN)
  Methyldopa (levorotatory)
  D08205  Methyldopa (INN)
  D00405  Methyldopa (USP); Methyldopa hydrate (JP19)  <JP/US>
  Clonidine
  D00281  Clonidine (JAN/USP/INN)  <US>
  D00604  Clonidine hydrochloride (JP19/USP)  <JP/US>
  Guanabenz
  D04375  Guanabenz (USAN/INN)
  D00605  Guanabenz acetate (JP19/USP)  <JP>
  Hydralazine
  D08044  Hydralazine (INN)
  D01302  Hydralazine hydrochloride (JP19/USP)  <JP/US>
  D04458  Hydralazine polistirex (USAN)
  D00515  Nitroglycerin (JP19/USP)  <JP/US>
  Nitroprusside
  C07269  Nitroprusside
  D00614  Sodium nitroprusside (USP); Sodium nitroprusside hydrate (JAN)  <JP/US>
  Metoprolol
  D02358  Metoprolol (USAN/INN)
  D00601  Metoprolol tartrate (JP19/USP)  <JP/US>
  D00635  Metoprolol succinate (USP)  <US>
  D05011  Metoprolol fumarate (USP)
  D00235  Atenolol (JP19/USP/INN)  <JP/US>
  Betaxolol
  D07526  Betaxolol (INN)
  D00598  Betaxolol hydrochloride (JP19/USP)  <JP/US>
  Bisoprolol
  D02342  Bisoprolol (JAN/USAN/INN)  <JP>
  D00634  Bisoprolol fumarate (JP19/USP)  <JP/US>
  Celiprolol
  D07660  Celiprolol (INN)
  D01741  Celiprolol hydrochloride (JAN/USAN)  <JP>
  Nebivolol
  D05127  Nebivolol (USAN/INN)
  D06622  Nebivolol hydrochloride (USAN)  <US>
  D00513  Pindolol (JP19/USP/INN)  <US>
  Propranolol
  D08443  Propranolol (INN)
  D00483  Propranolol hydrochloride (JP19/USP)  <JP/US>
  D00432  Nadolol (JP19/USP/INN)  <JP/US>
  Carteolol
  D07624  Carteolol (INN)
  D00599  Carteolol hydrochloride (JP19/USP)  <JP/US>
  alpha1 and beta-Adrenergic receptor antagonist
  DG00320  Labetalol
  D08106  Labetalol (INN)
  D00600  Labetalol hydrochloride (JP19/USP)  <JP/US>
  DG00321  Carvedilol
  D00255  Carvedilol (JP19/USP/INN)  <JP/US>
  D03415  Carvedilol phosphate (USAN); Carvedilol phosphate hydrate (JAN)  <US>
  D01369  Bevantolol hydrochloride (JAN/USAN)  <JP>
  DG01302  Amosulalol
  D07451  Amosulalol (INN)
  D01469  Amosulalol hydrochloride (JP19)  <JP>
  DG01303  Arotinolol
  D07465  Arotinolol (INN)
  D01830  Arotinolol hydrochloride (JP19)  <JP>
  D01691  Nipradilol (JAN/INN)  <JP>
  D01444  Bunitrolol hydrochloride (JAN)
  Prazosin
  D08411  Prazosin (INN)
  D00609  Prazosin hydrochloride (JP19/USP)  <JP/US>
  Doxazosin
  D07874  Doxazosin (INN)
  D00608  Doxazosin mesylate (USP); Doxazosin mesilate (JP19)  <JP/US>
  Urapidil
  D01333  Urapidil (JP19/INN)  <JP>
  D08662  Urapidil hydrochloride
  Terazosin
  D08569  Terazosin (INN)
  D00610  Terazosin hydrochloride (USP); Terazosin hydrochloride hydrate (JAN)  <JP/US>
  D11585  Terazosin hydrochloride anhydrous  <US>
  Bunazosin
  D07550  Bunazosin (INN)
  D01887  Bunazosin hydrochloride (JP19)  <JP>
  Phentolamine
  D08362  Phentolamine (INN)
  D00509  Phentolamine mesylate (USP); Phentolamine mesilate (JAN/INN)  <JP/US>
  D10276  Captopril and hydrochlorothiazide  <US>
  D10277  Enalapril maleate and hydrochlorothiazide  <US>
  D10268  Hydrochlorothiazide and lisinopril  <US>
  D10278  Quinapril hydrochloride and hydrochlorothiazide  <US>
  D10279  Benazepril hydrochloride and hydrochlorothiazide  <US>
  D10280  Fosinopril and hydrochlorothiazide  <US>
  D10281  Moexipril hydrochloride and hydrochlorothiazide
  D11581  Perindopril and amlodipine
  D10282  Trandolapril and verapamil hydrochloride  <US>
  D07895  Losartan potassium and hydrochlorothiazide (JP19)  <JP/US>
  D10283  Eprosartan mesylate and hydrochlorothiazide
  D09197  Valsartan and hydrochlorothiazide (JP19)  <JP/US>
  D10249  Irbesartan and hydrochlorothiazide  <US>
  D10480  Irbesartan and trichlormethiazide  <JP>
  D09196  Candesartan cilexetil and hydrochlorothiazide (JP19)  <JP/US>
  D09219  Telmisartan and hydrochlorothiazide (JP19)  <JP/US>
  D10284  Olmesartan medoxomil and hydrochlorothiazide  <US>
  D10589  Azilsartan medoxomil and chlorthalidone  <US>
  D09745  Valsartan and amlodipine besilate  <JP/US>
  D10285  Amlodipine besylate and olmesartan medoxomil  <US>
  D09743  Telmisartan and amlodipine besilate (JP19)  <JP/US>
  D10243  Irbesartan and amlodipine besilate (JP19)  <JP>
  D07569  Candesartan cilexetil and anmlodipine besylate (JP19)  <JP>
  D09594  Olmesartan medoxomil and azelnidipine  <JP>
  D10524  Azilsartan and amlodipine besilate  <JP>
  D10525  Valsartan and cilnidipine  <JP>
  D10286  Amlodipine, valsartan and hydrochlorothiazide  <US>
  D10287  Aliskiren hemifumarate and valsartan
  D10288  Olmesartan medoxomil, amlodipine besylate and hydrochlorothiazide  <US>
  D10226  Sacubitril valsartan sodium hydrate (JAN)  <JP/US>
  D11388  Nebivolol and valsartan
  D10805  Telmisartan, amlodipine and hydrochlorothiazide  <JP>
